15H-11,12-EETA (cpd10478) in ModelSEED biochemistry

formula C20H31O4, charge -1, mass 335.0; SMILES CCCCC[C@H](O)/C=C/C1OC1C/C=C\C/C=C\CCCC(=O)[O-]; InChIKey GELFSVXLSDZDHE-YZSNCDGGSA-M

Synonyms: (5Z,8Z,13E)-(15S)-11,12-Epoxy-15-hydroxyeicosa-5,8,13-trienoic acid; (5Z,8Z,13E)-(15S)-11,12-Epoxy-15-hydroxyicosa-5,8,13-trienoic acid; 15-Hydroxy-11,12-epoxyeicosatrienoic acid

KEGG C14781

Formed in:
- 15(S)-HPETE <=> 15H-11,12-EETA (rxn04848, EC 1.14.14.1)
Consumed in:
- H2O + 15H-11,12-EETA <=> 11,12,15-THETA (rxn04850, EC 1.14.14.1)